One subsystem of OptFlux repository model iTZ479, a genome-scale metabolic model of Thermotoga maritima MSB8: 5 reactions and 5 genes.

1. 6-phospho-beta-glucosidase
   6-Phospho-beta-D-glucosyl-(1,4)-D-glucose + H2O → D-Glucose 6-phosphate + D-Glucose  (cytoplasm)
   Genes: TM_1281

2. cellobiose phosphorylase, EC 2.4.1.20
   cellobiose + Phosphate ⇌ D-Glucose 1-phosphate + D-Glucose  (cytoplasm)
   Genes: TM_1848

3. celluase
   cellulose (n=4 repeating units) + H2O → 2 cellobiose  (cytoplasm)
   Genes: TM_1524

4. celluase
   cellulose (n=6 repeating units) + 2 H2O → 3 cellobiose  (cytoplasm)
   Genes: TM_1524

5. endoglucanase (beta-1,4 glc) (extracellular)
   celluose (n=500 repeating units, beta-1,4 glc) + 124 H2O → 125 cellulose (n=4 repeating units)  (extracellular)
   Genes: TM_1525 or TM_0305

Subsystem: Cellulose Metabolism